Urea degradation in Ruegeria pomeroyi (strain ATCC 700808 / DSM 15171 / DSS-3) (Silicibacter pomeroyi)

Class: Nitrogen metabolism

Sub-pathway: CO(2) and NH(3) from urea (urease route)
Step 1 of 1: Urease subunit gamma, gene ureA (SPO1712), UniProt Q5LSQ4, EC 3.5.1.5
  urea + 2 H2O + H(+) = hydrogencarbonate + 2 NH4(+) [RHEA:20557]
  Location: Cytoplasm
  Evidence for the pathway: by sequence model
Step 1 of 1: Urease subunit beta, gene ureB (SPO1713), UniProt Q5LSQ3, EC 3.5.1.5
  urea + 2 H2O + H(+) = hydrogencarbonate + 2 NH4(+) [RHEA:20557]
  Location: Cytoplasm
  Evidence for the pathway: by sequence model
Step 1 of 1: Urease subunit alpha, gene ureC (SPO1714), UniProt Q5LSQ2, EC 3.5.1.5
  urea + 2 H2O + H(+) = hydrogencarbonate + 2 NH4(+) [RHEA:20557]
  Cofactors: Ni cation
  Location: Cytoplasm
  Evidence for the pathway: by sequence model
